Organism: Cereibacter sphaeroides (strain ATCC 17023 / DSM 158 / JCM 6121 / CCUG 31486 / LMG 2827 / NBRC 12203 / NCIMB 8253 / ATH 2.4.1.) (Rhodobacter sphaeroides)

Sub-pathway: menaquinol from 1,4-dihydroxy-2-naphthoate
Step 2 of 2: Ubiquinone/menaquinone biosynthesis C-methyltransferase UbiE, gene ubiE (RHOS4_29510), UniProt Q3IY65, EC 2.1.1.163, 2.1.1.201
  a 2-demethylmenaquinol + S-adenosyl-L-methionine = a menaquinol + S-adenosyl-L-homocysteine + H(+) [RHEA:42640]
  a 2-methoxy-6-(all-trans-polyprenyl)benzene-1,4-diol + S-adenosyl-L-methionine = a 5-methoxy-2-methyl-3-(all-trans-polyprenyl)benzene-1,4-diol + S-adenosyl-L-homocysteine + H(+) [RHEA:28286]
  Function: Methyltransferase required for the conversion of demethylmenaquinol (DMKH2) to menaquinol (MKH2) and the conversion of 2-polyprenyl-6-methoxy-1,4-benzoquinol (DDMQH2) to 2-polyprenyl-3-methyl-6-methoxy-1,4-benzoquinol (DMQH2).
  Evidence for the pathway: by sequence model

Pathway: menaquinone biosynthesis (quinol/quinone metabolism) in Cereibacter sphaeroides (strain ATCC 17023 / DSM 158 / JCM 6121 / CCUG 31486 / LMG 2827 / NBRC 12203 / NCIMB 8253 / ATH 2.4.1.) (Rhodobacter sphaeroides).
